Putative pathway for degradation of mercaptosuccinate in V
Aerobic Degradation of Mercaptosuccinate by the Gram-Negative Bacterium Variovorax paradoxus Strain B4   . Irma Carbajal-Rodríguez, et al. J Bacteriol. 2011 Jan;193(2):527-539. PMC3019817, F7

Putative pathway for degradation of mercaptosuccinate in V. paradoxus strain B4. Initially, a Moco-dependent oxidoreductase (MS oxidoreductase) catalyzes the transfer to MS of two oxygen atoms from water, producing sulfinosuccinate, which is subsequently oxidized to sulfosuccinate. The sulfur moiety in this intermediate is then probably removed as sulfite, yielding oxaloacetate by a desulfonation reaction. Afterwards, oxaloacetate could be further metabolized via the tricarboxylic acid cycle. Finally, sulfite is oxidized to sulfate via adenosine 5′-phosphosulfate (APS) or by either a sulfite oxidase (Sox) or a sulfite dehydrogenase (Sor). Because MS oxidoreductase and the sulfite oxidases belong to the group of molybdoenzymes, requiring molybdopterin guanine dinucleotide (MGD) or molybdenum cofactor (Moco), respectively, for their catalytic activities, this dependence is indicated by dashed arrows. The participation of MoeA and MobA proteins in the biosynthesis of the Mo-containing cofactors is illustrated schematically. The hypothetical occurrence of sulfinosuccinate is indicated by brackets. In the box the assimilatory sulfate reduction is shown without details.
